Pathway figure: Complete Genome Sequence of a High Lipid-Producing Strain of Mucor circinelloides WJ11 and Comparative Genome Analysis with a Low Lipid-Producing Strain CBS 277.49
Paper: Complete Genome Sequence of a High Lipid-Producing Strain of Mucor circinelloides WJ11 and Comparative Genome Analysis with a Low Lipid-Producing Strain CBS 277.49. Xin Tang, et al. PLoS One. 2015;10(9):e0137543. PMC4564205, Fig 3
Possible Homo sapiens genes, matched automatically to the figure's text: GPI, TKT, RPE, RPIA, GAPDH, ACOT11, ACOT1, FAS, PDC, ACD, MAL, PC, HMGCR, MVK, PMVK, GLA, CS, CIT, MVD, IDI1, KLHL27, FH, GGPS1, DLST

Caption: The metabolic network that was reconstructed from the KEGG pathway included glycolysis, pentose phosphate pathway, TCA cycle, fatty acid synthesis, sterodis and carotenoids biosynthesis, triacylglycerol and phospholipid biosynthesis, lipolysis β-oxidation and glyoxylate cycle. The number in parentheses indicated the number of genes encoding the enzymes in WJ11 and CBS 277.49, respectively. The abbreviations are included in and Tables.
